# PTH-PTH1R-PKA signaling pathway
KEGG network element N00288, Homo sapiens
Type: Reference

Definition
PTH -> PTH1R -> GNAS -> ADCY -> cAMP -> PKA

Steps
(1) PTH activates PTH1R.
(2) PTH1R activates GNAS.
(3) GNAS activates ADCY (ADCY1, ADCY2, ADCY3, ADCY4, ADCY5, ADCY6, ADCY7, ADCY8, ADCY9).
(4) ADCY leads to cAMP (3', 5'-Cyclic AMP).
(5) cAMP activates PKA (PRKACA+PRKACB+PRKACG).

Metabolites
- 3',5'-Cyclic AMP (C00575)

Genes
- PTH; parathyroid hormone (GeneID 5741)
- PTH1R; parathyroid hormone 1 receptor (GeneID 5745)
- GNAS; GNAS complex locus (GeneID 2778)
- ADCY1; adenylate cyclase 1 (GeneID 107)
- ADCY2; adenylate cyclase 2 (GeneID 108)
- ADCY3; adenylate cyclase 3 (GeneID 109)
- ADCY4; adenylate cyclase 4 (GeneID 196883)
- ADCY5; adenylate cyclase 5 (GeneID 111)
- ADCY6; adenylate cyclase 6 (GeneID 112)
- ADCY7; adenylate cyclase 7 (GeneID 113)
- ADCY8; adenylate cyclase 8 (GeneID 114)
- ADCY9; adenylate cyclase 9 (GeneID 115)
- PRKACA; protein kinase cAMP-activated catalytic subunit alpha (GeneID 5566)
- PRKACB; protein kinase cAMP-activated catalytic subunit beta (GeneID 5567)
- PRKACG; protein kinase cAMP-activated catalytic subunit gamma (GeneID 5568)

Network maps
- CaSR-PTH signaling (nt06318)

Pathways
- Parathyroid hormone synthesis, secretion and action (hsa04928)
- Endocrine and other factor-regulated calcium reabsorption (hsa04961)

References
- Bastepe M et al. Heterotrimeric G proteins in the control of parathyroid hormone actions. J Mol Endocrinol 58:R203-R224 (2017) doi:10.1530/JME-16-0221
- Schipani E and Provot S. PTHrP, PTH, and the PTH/PTHrP receptor in endochondral bone development. Birth Defects Res C Embryo Today 69:352-62 (2003) doi:10.1002/bdrc.10028
- Jilka RL. Molecular and cellular mechanisms of the anabolic effect of intermittent PTH. Bone 40:1434-46 (2007) doi:10.1016/j.bone.2007.03.017
- Lee M and Partridge NC. Parathyroid hormone signaling in bone and kidney. Curr Opin Nephrol Hypertens 18:298-302 (2009) doi:10.1097/MNH.0b013e32832c2264
